An enzyme

## Reaction
D-erythrose 4-phosphate + NAD+ + H2O = 4-phosphoerythronate + NADH + 2 H+

## Reactions in KEGG
D-Erythrose 4-phosphate + NAD+ + H2O <=> 4-Phospho-D-erythronate + NADH + H+ (R01825)

## Substrates
D-erythrose 4-phosphate; NAD+; H2O

## Products
4-phosphoerythronate; NADH; H+

## Pathways
Vitamin B6 metabolism (map00750)
Metabolic pathways (map01100)

This enzyme is erythrose-4-phosphate dehydrogenase.
EC 1.2.1.72
Class: Oxidoreductases > Acting on the aldehyde or oxo group of donors > With NAD+ or NADP+ as acceptor
Systematic name: D-erythrose 4-phosphate:NAD+ oxidoreductase
Also called: erythrose 4-phosphate dehydrogenase; E4PDH; GapB; Epd dehydrogenase; E4P dehydrogenase

## Comment
This enzyme was originally thought to be a glyceraldehyde-3-phosphate dehydrogenase (EC 1.2.1.12), but this has since been disproved, as glyceraldehyde 3-phosphate is not a substrate [1,2]. Forms part of the pyridoxal-5'-phosphate cofactor biosynthesis pathway in Escherichia coli, along with EC 1.1.1.290 (4-phosphoerythronate dehydrogenase), EC 2.6.1.52 (phosphoserine transaminase), EC 1.1.1.262 (4-hydroxythreonine-4-phosphate dehydrogenase), EC 2.6.99.2 (pyridoxine 5'-phosphate synthase) and EC 1.4.3.5 (pyridoxamine-phosphate oxidase).

## Orthologs
D-erythrose 4-phosphate dehydrogenase (epd, K03472): E. coli epd

## History
EC 1.2.1.72 created 2006

## References
Zhao G et al. Biochemical characterization of gapB-encoded erythrose 4-phosphate dehydrogenase of Escherichia coli K-12 and its possible role in pyridoxal 5'-phosphate biosynthesis. J Bacteriol 177:2804-12 (1995) PMID:7751290
Boschi-Muller S et al. Comparative enzymatic properties of GapB-encoded erythrose-4-phosphate dehydrogenase of Escherichia coli and phosphorylating glyceraldehyde-3-phosphate dehydrogenase. J Biol Chem 272:15106-12 (1997) PMID:9182530
Yang Y et al. Involvement of the gapA- and epd (gapB)-encoded dehydrogenases in pyridoxal 5'-phosphate coenzyme biosynthesis in Escherichia coli K-12. J Bacteriol 180:4294-9 (1998) PMID:9696782
